MRPL44: innate immunity interactions
Curated in InnateDB. Organism: Homo sapiens.

NFKBIL1 interacts with MRPL44 (physical association). anti tag coimmunoprecipitation, embryonic kidney cell line, PMID 17353931; affinity chromatography technology, epithelial cell, embryonic kidney cell line, PMID 17353931